A KEGG ortholog group

## Functional classification
* KEGG Orthology (KO) > Brite Hierarchies > Protein families: genetic information processing > Ribosome biogenesis
* Ribosome biogenesis > Eukaryotic type > Pre-60S particles > Other pre-60S particles

The ortholog described above: nucleolar protein 16
KEGG ortholog K14839
Symbol: NOP16

## Genes in model organisms
* Saccharomyces cerevisiae (budding yeast): NOP16
* Arabidopsis thaliana (thale cress): AT1G02870
* Schizosaccharomyces pombe (fission yeast): nop16
* Oryza sativa japonica (Japanese rice): 4338564

## References
* Harnpicharnchai P et al. Composition and functional characterization of yeast 66S ribosome assembly intermediates. Mol Cell 8:505-15 (2001) PMID:11583614
